Pathway figure: Distinct signaling pathways downstream of DAMPs mediate context-specific innate immune reprogramming
Paper: DAMP-driven trained immunity: metabolic and epigenetic reprogramming in critical illness and chronic inflammation. Han G. Kim, et al. Front Immunol. 2025 Nov 24;16(NA). PMC12682684, F6
Candidate Homo sapiens genes, from OCR of the figure and alias matching: CD36, TLR4, HMGB1, SYK, TLR9, MLST8, DEPTOR, SIRT1

Caption: Distinct signaling pathways downstream of DAMPs mediate context-specific innate immune reprogramming. Damage-associated molecular patterns (DAMPs) activate unique receptor-mediated pathways that converge on distinct metabolic and transcriptional responses. For example, oxidized LDL (oxLDL) signals through CD36 and TLR4, activating the mTOR-HIF-1α axis and promoting trained immunity characterized by glycolysis and pro-inflammatory cytokine production. HMGB1, depending on dose and context, activates RAGE, leading to either AMPK/SIRT1-mediated tolerance or mTOR-driven training. Heme triggers SYK kinase signaling, driving reactive oxygen species (ROS) generation and a trained phenotype via a mTOR-independent route. Mitochondrial DNA (mtDNA) is sensed via TLR9, engaging the STING pathway, which intersects with autophagy and inhibits mTOR, promoting an autophagy-high, tolerant state. These divergent signaling routes illustrate how specific DAMPs imprint tailored innate immune memory programs depending on receptor usage, signal integration, and cellular context. Created with BioRender.com
